# formamidase
EC 3.5.1.49
Class: Hydrolases > Acting on carbon-nitrogen bonds, other than peptide bonds > In linear amides
Systematic name: formamide amidohydrolase

[Reaction]
* formamide + H2O = formate + NH3

[Reactions in KEGG]
* Formamide + H2O <=> Formate + Ammonia (R00524)

[Substrates]
* formamide; H2O

[Products]
* formate; NH3

[Pathways]
* Cyanoamino acid metabolism (map00460)
* Glyoxylate and dicarboxylate metabolism (map00630)
* Nitrogen metabolism (map00910)
* Metabolic pathways (map01100)

[Comment]
* Also acts, more slowly, on acetamide, propanamide and butanamide.

[Orthologs]
* formamidase (amiF, K28761)
* formamidase (fmdA, K01455): Arabidopsis AT4G37550, AT4G37560

[History]
* EC 3.5.1.49 created 1984

[References]
* Clarke PH. The aliphatic amidases of Pseudomonas aeruginosa. Adv Microb Physiol 4:179-222 (1970)
* Friedich CG and Mitrenga G. Utilization of aliphatic amides and formation of two different amidases by Alcaligenes eutrophus. J Gen Microbiol 125:367-374 (1981)
